L-tryptophan biosynthesis in Mycobacterium sp. (strain KMS)

Class: Amino-acid biosynthesis

Sub-pathway: L-tryptophan from chorismate
Step 2 of 5: Anthranilate phosphoribosyltransferase, gene trpD (Mkms_3352), UniProt A1UI88, EC 2.4.2.18
  N-(5-phospho-beta-D-ribosyl)anthranilate + diphosphate = 5-phospho-alpha-D-ribose 1-diphosphate + anthranilate [RHEA:11768]
  Cofactors: Mg(2+)
  Evidence for the pathway: by sequence model
Step 3 of 5: Phosphoribosyl isomerase A, gene priA (Mkms_3118), UniProt A1UHK4, EC 5.3.1.16, 5.3.1.24
  1-(5-phospho-beta-D-ribosyl)-5-[(5-phospho-beta-D-ribosylamino)methylideneamino]imidazole-4-carboxamide = 5-[(5-phospho-1-deoxy-D-ribulos-1-ylimino)methylamino]-1-(5-phospho-beta-D-ribosyl)imidazole-4-carboxamide [RHEA:15469]
  N-(5-phospho-beta-D-ribosyl)anthranilate = 1-(2-carboxyphenylamino)-1-deoxy-D-ribulose 5-phosphate [RHEA:21540]
  Location: Cytoplasm
  Function: Involved in both the histidine and tryptophan biosynthetic pathways.
  Evidence for the pathway: by sequence model
Step 4 of 5: Indole-3-glycerol phosphate synthase, gene trpC (Mkms_3110), UniProt A1UHJ6, EC 4.1.1.48
  1-(2-carboxyphenylamino)-1-deoxy-D-ribulose 5-phosphate + H(+) = (1S,2R)-1-C-(indol-3-yl)glycerol 3-phosphate + CO2 + H2O [RHEA:23476]
  Evidence for the pathway: by sequence model
